6-sulfo-D-quinovose 1-epimerase
KEGG reaction R12314

## Equation
6-Sulfo-alpha-D-quinovose <=> 6-Sulfo-beta-D-quinovose

## Compounds
- 6-Sulfo-alpha-D-quinovose (C22077, C6H12O8S)
- 6-Sulfo-beta-D-quinovose (C22078, C6H12O8S)

## Substrate-product pairs
- 6-Sulfo-alpha-D-quinovose / 6-Sulfo-beta-D-quinovose (RC00563)

## Enzymes
- sulfoquinovose mutarotase (EC 5.1.3.43)
